Compound: 3-Methyl-quinolin-2,8-diol
KEGG compound C06344

Properties:
* Formula: C10H9NO2
* Exact mass: 175.0633
* Mol weight: 175.184

Cross-references:
* PubChem: 8580
* ChEBI: 1587
* 3DMET: B00947
* NIKKAJI: J2.761.006D
